MNXR170412: reaction in the MetaNetX namespace

Reaction: S-adenosyl-L-homocysteine (MNXM1102167) + H(+) (MNXM1) + an N,N-dimethylornithine lipid (MNXM742209) = S-adenosyl-L-methionine (MNXM1363767) + an N-methylornithine lipid (MNXM742207)
Mass and charge balanced.

The same reaction in each source database:
- Rhea 55032: an N-methylornithine lipid + S-adenosyl-L-methionine = an N,N-dimethylornithine lipid + S-adenosyl-L-homocysteine + H(+)
